Organism: Homo sapiens

## Transport
Piroxicam: Extracellular Space => Cytoplasm (Active); transporter in Cell Membrane

## Function
Mediates the Na(+)-independent transport of organic anions such as taurocholate, the prostaglandins PGD2, PGE1, PGE2, leukotriene C4, thromboxane B2 and iloprost

Enzyme or complex: Solute carrier organic anion transporter family member 2B1 (SLCO2B1, UniProt O94956)